CPD-198 (cpd24362) in ModelSEED biochemistry

formula C18H30NO5R, charge -2; SMILES *CCCCCCCCCCCCC(=O)N[C@@H](CCC(=O)[O-])C(=O)[O-]

Synonyms: an N-long-chain-fatty-acyl-L-glutamate

MetaCyc CPD-198

Consumed in:
- H2O + CPD-198 <=> L-Glutamate + Long-Chain-Carboxylates (rxn18163, EC 3.5.1.55)
- H2O + CPD-198 <=> L-Glutamate + Long-Chain-Fatty-Acids (rxn40747, EC 3.5.1.55)